two-component response regulator NarL (narL, PA3879)

Organism: Pseudomonas aeruginosa PAO1
Location: Cytoplasmic
General function: phosphorelay signal transduction system, generation of precursor metabolites and energy, nitrogen compound metabolic process, regulation of transcription, DNA-templated
Specific function: sequence-specific DNA binding transcription factor activity, DNA binding

Gene Ontology
Function: sequence-specific DNA binding transcription factor activity; DNA binding
Process: phosphorelay signal transduction system; generation of precursor metabolites and energy; nitrogen compound metabolic process; regulation of transcription, DNA-templated